glycolysis-alt
Metabolism Regulation Maps. Organism: Homo sapiens.

Steps:
- ATP => cAMP (catalysed by ADCY)
- PKA {inactive} => PKA {active} (stimulated by cAMP)
- PFKFB2 => PFKFB2 {P@S36} (catalysed by PKA {active})
- β-D-fructose-2,6P2 => β-D-fructose-6P (catalysed by PFKFB2 {P@S36})
- β-D-fructose-6P => β-D-fructose-1,6P2 (catalysed by PFK1)
- β-D-fructose-6P => β-D-fructose-2,6P2 (catalysed by PFKFB2)
- β-D-fructose-1,6P2 => β-D-fructose-6P (catalysed by F1,6BP)
- (synthesis) => β-D-fructose-6P + α-D-glucose-6P (catalysed by GPI)

Genes: GPI, PFKM, PFKFB2

Small molecules and drugs: cAMP, α-D-glucose-6P, β-D-fructose-6P, β-D-fructose-1,6P2, β-D-fructose-2,6P2, ATP